Candidate Homo sapiens genes, from OCR of the figure and alias matching: APOE, TLR1, TLR2, TLR3, TLR4, TLR5, TLR6, TLR7, TLR8, TLR9, TLR10, ATP8A2, IL1R1, AGER, MOK, IL1A, HMGB1

Caption: Neurons, microglia, and astrocytes use damage-associated molecular patterns (DAMPs) as mediators for intercellular communication and functional crosstalk following TBI. Neurons, microglia, and astrocytes communicate and engage in crosstalk through various mechanisms, including direct contact and paracrine signaling, which requires the release of signaling molecules and the presence of receptors on the nerve cells to facilitate signal transmission. After TBI, the signaling molecules involved in intercellular communication and functional crosstalk include most DAMPs, such as ATP, HMGB1, S100B, hyaluronan, Aβ, IL-33, miRNA, DNA, and Ca2+. The receptor types involved include TLRs, RAGEs, P2XR, P2YR, and TRP channels. Following TBI, neurons and astrocytes in the affected area release ATP, creating an ATP concentration gradient in the tissue. As the earliest responding immune cells, microglia utilize this ATP gradient as a chemotactic signal, primarily through P2Y12R and P2X4R located on microglia, to migrate toward the damaged area. During this process, receptors such as RAGE, TLR2, and TLR4 on microglia bind DAMPs, including HMGB1, S100B, and APOE released by neurons or astrocytes, or inflammatory mediators, such as TNF-α, IL-18, and IL-1β, inducing microglia to polarize toward the pro-inflammatory M1 phenotype. Microglia also respond to fibrinogen and cytochrome c released by neurons through TLR4, activating NOX in microglia. This promotes the generation of ROS, exacerbating oxidative stress after TBI, and affecting astrocytes and neurons. Similarly, astrocytes respond early to injury after TBI. ATP and Ca2+ released from microglia and neurons activate the JAK2–STAT3 pathway through P2Y1R in astrocytes, leading to the polarization of astrocytes to the pro-inflammatory A1 phenotype. A1 astrocytes release inflammatory factors, such as IL-6 and INF-γ, further aggravating inflammation, or release Aβ to induce microglia to adopt the M1 phenotype. The transmission of hyaluronan between microglia and astrocytes via receptors such as TLR and CD44 affects the morphology and chemotaxis of both cell types during neuroinflammation. IL-33 and HMGB1 exhibit self-feedback loops in astrocytes and microglia, respectively, stimulating these cells to produce inflammatory factors that amplify the inflammatory response and lead to the release of additional IL-33 and HMGB1. Throughout this crosstalk process, neurons continuously exchange DAMPs, such as ATP, HMGB1, S100B, Aβ, and HSP, with glial cells through receptors, including TLR, RAGE, and TREM, resulting in various pathological changes, e.g. synaptic inhibition, inflammatory damage, oxidative stress, and programmed cell death. Therefore, DAMPs facilitate intercellular communication and functional crosstalk between neurons and glial cells during the secondary brain injury stage. While they may exacerbate pathological reactions, they can also provide neuroprotective effects in certain contexts. Taken together, the influence of DAMPs at the cellular level after TBI remains critically important. P2XR P2X receptors, P2YR P2Y receptors, TRP transient receptor potential, APOE apolipoprotein E, NOX NADPH oxidase, ROS reactive oxygen species, TBI traumatic brain injury, DAMP damage-associated molecular pattern, TNF tumor necrosis factor, HMGB1 high-mobility group box 1, IL interleukin, INF interferon
Paper: Role of damage-associated molecular patterns in the pathogenesis and therapeutics of traumatic brain injury. Bowen Sun, et al. Burns Trauma. 2025;13(NA). PMC12526888, F3
Pathway figure: Neurons, microglia, and astrocytes use damage-associated molecular patterns (DAMPs) as mediators for intercellular communication and functional crosstalk following TBI
